ketolysis

Source: MetaCyc pathway diagram

Processes:
1. (R)-3-hydroxybutanoate + NAD+ => H+ + acetoacetate + NADH
   catalysed by: BDH; 3-hydroxybutyrate dehydrogenase type 2
2. succinyl-CoA + acetoacetate <=> succinate + acetoacetyl-CoA
   catalysed by: succinyl-CoA:acetoacetate CoA-transferase (ScoB, ScoA); Scot-S [mitochondrion]
3. coenzyme A + acetoacetyl-CoA <=> 2 acetyl-CoA
   catalysed by: PhbA; acetyl-CoA C-acetyltransferase; acetoacetyl-CoA thiolase; mitochondrial acetyl-CoA acetyltransferase (needs or is activated by K+ [mitochondrial matrix], Na+ [mitochondrial matrix]); Erg10; AtoB (inhibited by acetoacetyl-CoA); Thl (inhibited by coenzyme A, butanoyl-CoA, ATP, iodoacetamide, 5,5'-dithio-bis-2-nitrobenzoate); MvaE (inhibited by coenzyme A); cytosolic acetyl-CoA acetyltransferase; acetyl-CoA acetyltransferase; PhaA; BktB

Identifier: PWY66-368
